Pathway figure: TIMM17A Regulatory Network Contributing to Breast Cancer
Paper: A TIMM17A Regulatory Network Contributing to Breast Cancer. Jiajia Cai, et al. Front Genet. 2021;12:658154. PMC8375323, F9
Possible Homo sapiens genes, matched automatically to the figure's text: TROAP, CCNE1, TOP2A, NUCKS1, BLM, FOXM1, CHEK1, NCAPH, NCAPG, CENPE, UHRF1, GMPS, BUB1, KIF23, PAICS, CCNF, HMMR, CDC6, DLGAP5, CDK1, MAD2L1, RAD54L, E2F2, TK1, KIFC1, NEK2, CDC25C, CDC25A, DTL, CDC20, CCNB1, TBCE, ANAPC7, E2F1, CCNA2, PLK1, EZH2, BIRC5, TPX2, MYBL2, MELK, SPC25, NUCLEOLIN, DIAPH3, NUP133, RRM2, MCM2

Caption: Protein–protein interaction network of ATR kinase targets (GeneMANIA). Protein–protein interaction (PPI) network and functional analysis of the gene set enriched in targets of CDK1. Different colors of the network edge indicate the bioinformatics methods applied: co-expression, co-localization, physical interactions, pathway, predicted, genetic interactions, and shared protein domains. The different colors for the network nodes indicate the biological functions of the set of enrichment genes.
